L-proline biosynthesis in Syntrophus aciditrophicus (strain SB)

Class: Amino-acid biosynthesis

Sub-pathway: L-glutamate 5-semialdehyde from L-glutamate
Step 1 of 2: Glutamate 5-kinase, gene proB (SYNAS_07070), UniProt Q2LR78, EC 2.7.2.11
  L-glutamate + ATP = L-glutamyl 5-phosphate + ADP [RHEA:14877]
  Location: Cytoplasm
  Function: Catalyzes the transfer of a phosphate group to glutamate to form L-glutamate 5-phosphate.
  Evidence for the pathway: by sequence model
Step 2 of 2: Gamma-glutamyl phosphate reductase, gene proA (SYNAS_17700), UniProt Q2LU85, EC 1.2.1.41
  L-glutamate 5-semialdehyde + phosphate + NADP(+) = L-glutamyl 5-phosphate + NADPH + H(+) [RHEA:19541]
  Location: Cytoplasm
  Evidence for the pathway: by sequence model
